Curated chemical-gene interactions, Comparative Toxicogenomics Database
Organism: Rattus norvegicus

Interactions in context:
- the compound affects the folding of [Tetrachlorodibenzodioxin binds to AHR protein] (PMID 1848756)

Compound: Adenylyl Imidodiphosphate (MeSH D000266)
